Complex: PMCA4-alpha-1-syntrophin-NOS-1 complex
Species: Mus musculus
Database: CORUM
Synonyms: Atp2b4-Snta1-Nos1 complex
Functions: regulation of nitric-oxide synthase activity
Cell line: cardiac muscle
Purification: coimmunoprecipitation
Reference: PMID 16735509

Subunits (3):
- Atp2b4 (ATPase, Ca++ transporting, plasma membrane 4): Plasma membrane calcium-transporting ATPase 4
- Snta1 (syntrophin, acidic 1): Alpha-1-syntrophin
- Nos1 (nitric oxide synthase 1, neuronal): Nitric oxide synthase, brain
